TP53
Organism: Homo sapiens
Protein name: Cellular tumor antigen p53

Receptors in cell-cell communication lists:
- TNFRSF10D (Tumor necrosis factor receptor superfamily member 10D): listed by LRdb; PMID 16230375